RBPJ-interacting and tubulin-associated protein 1
KEGG ortholog K28984
Symbol: RITA1

Pathways:
Notch signaling pathway (map04330)

Genes in model organisms:
Homo sapiens (human): RITA1
